EC 3.2.1.130: glycoprotein endo-alpha-1,2-mannosidase

Reaction catalysed:
- N-{alpha-Glc-(1->3)-alpha-Man-(1->2)-alpha-Man-(1->2)-alpha-Man-(1->3)-[alpha-Man-(1->2)-alpha-Man-(1->3)-[alpha-Man-(1->2)-alpha-Man-(1->6)]-alpha-Man-(1->6)]-beta-Man-(1->4)-beta-GlcNAc-(1->4)-beta-GlcNAc}-L-asparaginyl-[protein] + H2O = alpha-D-glucosyl-(1->3)-D-mannopyranose + N(4)-{alpha-D-Man-(1->2)-alpha-D-Man-(1->3)-[alpha-D-Man-(1->2)-alpha-D-Man-(1->3)-[alpha-D-Man-(1->2)-alpha-D-Man-(1->6)]-alpha-D-Man-(1->6)]-beta-D-Man-(1->4)-beta-D-GlaNAc-(1->4)-beta-D-GlcNAc}-L-asparaginyl-[protein] (N-glucan mannose isomer 8A1,2,3B1,2)
Other names: endo-alpha-D-mannosidase
Comments:
- The enzyme catalyzes the hydrolysis of the terminal alpha-D-glucosyl-(1->3)-D-mannosyl unit from the GlcMan9(GlcNAc)2 oligosaccharide component of N-glucosylated proteins during their processing in the Golgi apparatus.
Class: Hydrolases (EC 3.-.-.-) > Glycosylases (EC 3.2.-.-) > Glycosidases, i.e. enzymes hydrolyzing O- and S-glycosyl compounds (EC 3.2.1.-)
Rhea reactions: N-{alpha-Glc-(1->3)-alpha-Man-(1->2)-alpha-Man-(1->2)-alpha-Man-(1->3)-[alpha-Man-(1->2)-alpha-Man-(1->3)-[alpha-Man-(1->2)-alpha-Man-(1->6)]-alpha-Man-(1->6)]-beta-Man-(1->4)-beta-GlcNAc-(1->4)-beta-GlcNAc}-L-asparaginyl-[protein] + H2O = alpha-D-glucosyl-(1->3)-D-mannopyranose + N(4)-{alpha-D-Man-(1->2)-alpha-D-Man-(1->3)-[alpha-D-Man-(1->2)-alpha-D-Man-(1->3)-[alpha-D-Man-(1->2)-alpha-D-Man-(1->6)]-alpha-D-Man-(1->6)]-beta-D-Man-(1->4)-beta-D-GlaNAc-(1->4)-beta-D-GlcNAc}-L-asparaginyl-[protein] (N-glucan mannose isomer 8A1,2,3B1,2) (RHEA:54824)

Swiss-Prot proteins (5 in 5 organisms):
- Homo sapiens (Human): MANEA (Q5SRI9)
- Mus musculus (Mouse): Manea (Q6NXH2)
- Pongo abelii (Sumatran orangutan) (Pongo pygmaeus abelii): MANEA (Q5RD93)
- Rattus norvegicus (Rat): Manea (Q5GF25)
- Xenopus laevis (African clawed frog): manea (Q6DE40)
